ladS regulon
Pseudomonas aeruginosa PAO1, Abasy Atlas

Regulator gene: PA3974, lost adherence sensor LadS

Activated targets (3):
- gacA (PA2586), response regulator GacA: strong evidence
- gacS (PA0928), sensor/response regulator hybrid: strong evidence
- rsaL (PA1431), regulatory protein RsaL: strong evidence
